Reaction: acetyl-CoA (MNXM1104266) + phosphate (MNXM9) = acetyl phosphate (MNXM280) + CoA (MNXM727276)
Mass and charge balanced.
Compounds:
- acetyl-CoA (MNXM1104266; chebi:57288), C23H34N7O17P3S, charge -4, SMILES CC(=O)SCCNC(=O)CCNC(=O)[C@H](O)C(C)(C)COP(=O)([O-])OP(=O)([O-])OC[C@H]1O[C@@H](N2C=NC3=C2N=CN=C3N)[C@H](O)[C@@H]1OP(=O)([O-])[O-]
- phosphate (MNXM9; chebi:43474), HO4P, charge -2, SMILES [H]OP(=O)([O-])[O-]
- acetyl phosphate (MNXM280; chebi:22191), C2H3O5P, charge -2, SMILES CC(=O)OP(=O)([O-])[O-]
- CoA (MNXM727276; chebi:57287), C21H32N7O16P3S, charge -4, SMILES CC(C)(COP(=O)([O-])OP(=O)([O-])OC[C@H]1O[C@@H](N2C=NC3=C2N=CN=C3N)[C@H](O)[C@@H]1OP(=O)([O-])[O-])[C@@H](O)C(=O)NCCC(=O)NCCS

The same reaction in each source database:
- BiGG: Acetyl phosphate + Coenzyme A = Acetyl-CoA + Phosphate
- BiGG: Coenzyme A + Acetyl phosphate = Acetyl-CoA + Phosphate
- KEGG: Acetyl-CoA + Orthophosphate <=> CoA + Acetyl phosphate
- MetaCyc: phosphate + acetyl-CoA <=> acetyl phosphate + coenzyme A
- Rhea: acetyl-CoA + phosphate = acetyl phosphate + CoA
- SABIO-RK: Phosphate + Acetyl-CoA = Coenzyme A + Acetyl phosphate
- ModelSEED: Phosphate + Acetyl-CoA = CoA + Acetylphosphate
- VMH: hydrogenphosphate + Acetyl-CoA => Coenzyme A + Acetyl phosphate

Names: Phosphotransacetylase; Phosphotransacetylase, mitochondrial; acetyl-CoA:phosphate acetyltransferase; Acetyl-CoA:orthophosphate acetyltransferase; Phosphate acetyltransferase; Phosphoacylase; R00230; phosphate acetyltransferase; PHOSACETYLTRANS-RXN.e; PHOSACETYLTRANS-RXN.d; PHOSACETYLTRANS-RXN.m; R_R00230_x; phosphate butyryltransferase
EC numbers: 2.3.1.19 (phosphate butyryltransferase); 2.3.1.8 (phosphate acetyltransferase)
Source identifiers: BiGG PTAr, BiGG PTArh, BiGG PTArm, KEGG R00230, MetaCyc PHOSACETYLTRANS-RXN, Rhea 19521, SABIO-RK 72, ModelSEED rxn00173, ModelSEED rxn20541, ModelSEED rxn28067, ModelSEED rxn28068, ModelSEED rxn34298, VMH PTAr
MetaNetX MNXR188714
